2,3-O-phytanyl-sn-glycero-1-phosphoserine (cpd34826) in ModelSEED biochemistry

formula C46H93NO8P, charge -1, mass 819.216; SMILES CC(C)CCC[C@@H](C)CCC[C@@H](C)CCC[C@@H](C)CCOC[C@@H](COP(=O)([O-])OC[C@H]([NH3+])C(=O)[O-])OCC[C@H](C)CCC[C@H](C)CCC[C@H](C)CCCC(C)C; InChIKey REWAKYJADCBFMU-BMCGWPBGSA-M

Synonyms: (2S,8S,13R,17R,21R)-2-azaniumyl-13,17,21,25-tetramethyl-5-oxido-8-{[(3R,7R,11R)-3,7,11,15-tetramethylhexadecyl]oxy}-4,6,10-trioxa-5-phosphahexacosan-1-oate 5-oxide; 2,3-bis-O-phytanyl-sn-glycero-1-phosphoserine; 2,3-bis-O-phytanyl-sn-glycero-3-phospho-L-serine; saturated archaetidylserine

MetaCyc CPD-15257; ChEBI 74853

Formed in:
- L-Serine + CDP-2,3-bis-O-(phytanyl)-sn-glycerol <=> CMP + H+ + 2,3-O-phytanyl-sn-glycero-1-phosphoserine (rxn41413, EC 2.7.8.38)
Consumed in:
- H+ + 2,3-O-phytanyl-sn-glycero-1-phosphoserine => CO2 + 2,3-O-phytanyl-sn-glycero-1-phosphoethanolamine (rxn45998)